Relations of Homo sapiens NUP214 in PhosphoSitePlus, through Pathway Commons

NUP214 has its phosphorylation controlled by MAPK1 [PMID 19767751]; MAPK3 [PMID 19767751].